# Transferred to 1.14.14.102
EC 1.14.13.71
Class: Oxidoreductases > Acting on paired donors, with incorporation or reduction of molecular oxygen > With NADH or NADPH as one donor, and incorporation of one atom of oxygen into the other donor

[Comment]
- Transferred entry: N-methylcoclaurine 3'-monooxygenase. Now EC 1.14.14.102, N-methylcoclaurine 3'-monooxygenase

[History]
- EC 1.14.13.71 created 2001, deleted 2018
